SLC26A5
Organism: Homo sapiens

Complexes listed under this subunit:
SLC26A5 x2 [PDB; PDB:7lgw, PDB:7lh3, PDB:7lgu, PDB:7lh2]